# wingless-type MMTV integration site family, member 3
KEGG ortholog K00312
Symbol: WNT3

Pathways
  mTOR signaling pathway (map04150)
  Wnt signaling pathway (map04310)
  Hippo signaling pathway (map04390)
  Cadherin signaling (map04519)
  Signaling pathways regulating pluripotency of stem cells (map04550)
  Melanogenesis (map04916)
  Cushing syndrome (map04934)
  Alzheimer disease (map05010)
  Pathways of neurodegeneration - multiple diseases (map05022)
  Human papillomavirus infection (map05165)
  Pathways in cancer (map05200)
  Proteoglycans in cancer (map05205)
  MicroRNAs in cancer (map05206)
  Basal cell carcinoma (map05217)
  Breast cancer (map05224)
  Hepatocellular carcinoma (map05225)
  Gastric cancer (map05226)

Diseases
  Tetra-amelia syndrome (H00636)

Functional classification
  KEGG Orthology (KO) > Brite Hierarchies > Protein families: signaling and cellular processes > Glycosaminoglycan binding proteins
  Glycosaminoglycan binding proteins > Heparan sulfate / Heparin > Morphogens

Genes in model organisms
  Homo sapiens (human): WNT3, WNT3A
  Mus musculus (house mouse): Wnt3, Wnt3a
  Rattus norvegicus (rat): Wnt3, Wnt3a
  Danio rerio (zebrafish): wnt3, wnt3a

Cross-references
  GO: 0005109

References
  Narita T et al. A Wnt3a variant participates in chick apical ectodermal ridge formation: distinct biological activities of Wnt3a splice variants in chick limb development. Dev Growth Differ 49:493-501 (2007) doi:10.1111/j.1440-169X.2007.00938.x
  Katoh M. Molecular cloning and characterization of human WNT3. Int J Oncol 19:977-82 (2001) doi:10.3892/ijo.19.5.977
  Saitoh T et al. Molecular cloning and characterization of WNT3A and WNT14 clustered in human chromosome 1q42 region. Biochem Biophys Res Commun 284:1168-75 (2001) doi:10.1006/bbrc.2001.5105
